Coumaphos
Homo sapiens, Comparative Toxicogenomics Database, MeSH D003372

Coumaphos results in increased expression of mRNA:
- GPAT3, LIF, SLC7A11 (PMID 26198647)

Coumaphos metabolite results in decreased activity of protein:
- ACHE (PMID 30625376)

Coumaphos results in decreased activity of protein:
- ACHE (PMID 30625376)

Coumaphos results in increased activity of protein:
- RARA (PMID 20143881)

Coumaphos metabolite affects the activity of protein:
- TP53 (PMID 35435491)

Interactions in context:
- Coumaphos inhibits the reaction [[6-fluorotestosterone co-treated with Norgestrel] binds to and results in increased activity of AR protein] (PMID 33049310)
- Coumaphos binds to and results in increased activity of ESR1 protein (PMID 33049310)
- Coumaphos binds to and results in increased activity of ESR2 protein (PMID 33049310)
- Coumaphos binds to and results in increased activity of NR1I2 protein (PMID 33049310)
- Coumaphos binds to and results in increased activity of PPARG protein (PMID 33049310)
- Coumaphos binds to and results in increased activity of THRB protein (PMID 33049310)
